MNXR193230: reaction in the MetaNetX namespace

Reaction: (4S,8R)-2,20-dihydroxy-7,9,13-trioxapentacyclo[10.9.0.03,10.04,8.015,20]henicosa-1,3(10),5,11,15,17-hexaene-14,19,21-trione (MNXM1132372) = CO2 (MNXM13) + 6-demethylsterigmatocystin (MNXM3516)
Mass and charge balanced.
Compounds:
- (4S,8R)-2,20-dihydroxy-7,9,13-trioxapentacyclo[10.9.0.03,10.04,8.015,20]henicosa-1,3(10),5,11,15,17-hexaene-14,19,21-trione (MNXM1132372; metacycM:CPD-23460), C18H10O8, charge 0, SMILES O=C1OC2=C(C(=O)C3(O)C(=O)C=CC=C13)C(O)=C1C(=C2)O[C@H]2OC=C[C@@H]12
- CO2 (MNXM13; chebi:16526), CO2, charge 0, SMILES O=C=O
- 6-demethylsterigmatocystin (MNXM3516; chebi:18236), C17H10O6, charge 0, SMILES O=C1C2=C(C=CC=C2O)OC2=C1C(O)=CC1=C2[C@@H]2C=CO[C@@H]2O1
EC numbers: 4.1.1

The same reaction in each source database:
- MetaCyc RXN-21575: (4S,8R)-2,20-dihydroxy-7,9,13-trioxapentacyclo[10.9.0.03,10.04,8.015,20]henicosa-1,3(10),5,11,15,17-hexaene-14,19,21-trione => 6-demethylsterigmatocystin + CO2
